Text mining of the figure suggests these Homo sapiens genes: HNF1A-AS1, SERTAD3, TAM, MAP2K4

Caption: HNF1A-AS1-mediated chemoresistance and radioresistance in cancers. HNF1A-AS1 increases 5-FU resistance in the gastric cancer HGC-27 and MKN-45 by sponging miR-30b-5p and upregulating EIF5A2. HNF1A-AS1 also enhances TAM resistance in breast cancer cell lines MCF-7 and BTF474 via reducing miR-363 and promoting SERTAD3 expression to activate the TGF-β/Smad pathway. In-lung cancer cells, HNF1A-AS1 strengthened radiotherapy resistance of A549 and Calu-1 cells by modulating the miR-92a-3p/MAP2K4/JNK pathway.
Paper: Regulatory mechanisms and potential medical applications of HNF1A-AS1 in cancers. Yang Zhang, et al. Am J Transl Res. 2022;14(6):4154-4168. PMC9274608, F3
Pathway figure: Regulatory mechanisms and potential medical applications of HNF1A-AS1 in cancers
